A KEGG ortholog group

Pathways
- Vascular smooth muscle contraction (map04270)
- Focal adhesion (map04510)
- Regulation of actin cytoskeleton (map04810)
- Oxytocin signaling pathway (map04921)
- Proteoglycans in cancer (map05205)

Functional classification
- KEGG Orthology (KO) > Brite Hierarchies > Protein families: metabolism > Protein phosphatases and associated proteins
- Protein phosphatases and associated proteins > Protein serine/threonine phosphatases > Phosphoprotein phosphatases (PPPs) > Protein phosphatase-1 > PP1-interacting proteins (PIPs)

The ortholog described above: protein phosphatase 1 regulatory subunit 12B
KEGG ortholog K12329
Symbol: PPP1R12B, MYPT2

Genes in model organisms
- Homo sapiens (human): PPP1R12B
- Mus musculus (house mouse): Ppp1r12b
- Rattus norvegicus (rat): Ppp1r12b
- Danio rerio (zebrafish): ppp1r12b

References
- Fujioka M et al. A new isoform of human myosin phosphatase targeting/regulatory subunit (MYPT2): cDNA cloning, tissue expression, and chromosomal mapping. Genomics 49:59-68 (1998) PMID:9570949
- Grassie ME et al. The myosin phosphatase targeting protein (MYPT) family: a regulated mechanism for achieving substrate specificity of the catalytic subunit of protein phosphatase type 1delta. Arch Biochem Biophys 510:147-59 (2011) doi:10.1016/j.abb.2011.01.018
